Amidophosphoribosyltransferase (purF, PA3108); also called ATase, Glutamine phosphoribosylpyrophosphate amidotransferase, GPATase

Organism: Pseudomonas aeruginosa PAO1
General function: Involved in amidophosphoribosyltransferase activity
Specific function: 5-phospho-beta-D-ribosylamine + diphosphate + L-glutamate = L-glutamine + 5-phospho-alpha-D-ribose 1-diphosphate + H(2)O

Gene Ontology
Function: amidophosphoribosyltransferase activity; catalytic activity; transferase activity; transferase activity, transferring glycosyl groups; transferase activity, transferring pentosyl groups
Process: cellular aromatic compound metabolic process; cellular metabolic process; cellular nitrogen compound metabolic process; metabolic process; nitrogen compound metabolic process; nucleobase metabolic process; nucleobase, nucleoside and nucleotide metabolic process; nucleobase, nucleoside, nucleotide and nucleic acid metabolic process; nucleoside metabolic process; purine base biosynthetic process; purine base metabolic process